TXNRD1 (Homo sapiens): relations recorded in Comparative Toxicogenomics Database
Pathway Commons computed the links between genes from records about chemicals. Many just mean that two genes share a chemical or a treatment in the cited papers.

TXNRD1 catalyses a step that precedes the step catalysed by IL1B [PMID 29416738]; OGG1 [PMID 19193190, 19896490].
TXNRD1 changes the state of AS3MT [PMID 22955273, 23360449, 25349987]; ATP5PF [PMID 15949477, 29416738]; BCL2 [PMID 17136320, 29416738]; BID [PMID 19464277, 23660334, 29416738]; CASP3 [PMID 19464277, 23660334, 26884717, 29416738]; IL2 [PMID 22429591, 29416738]; MMP2 [PMID 11929863, 17561096, 21195159, 23360449, 29416738]; PARP1 [PMID 24100277, 29416738]; PRNP [PMID 19697239, 29416738]; PTK2 [PMID 16124896, 17888894, 19464277, 22440610, 22710416, 23660334 and 2 more]; TP53 [PMID 17136320, 22886373, 29416738].
TXNRD1 controls consumption of Thioctic Acid [PMID 21172426]; dithionitrobenzoic acid [PMID 20457604, 21172426]; ethanol [PMID 29416738]; juglone [PMID 21172426]; lipoamide [PMID 21172426].
TXNRD1 controls expression of H2AX [PMID 29416738]; NFE2L2 [PMID 35092341]; STAT6 [PMID 35092341].
TXNRD1 controls production of 8-hydroxy-2'-deoxyguanosine [PMID 19896490]; L-cysteine [PMID 23360449]; reactive oxygen species [PMID 29416738].
TXNRD1 has its expression controlled by BMP4 [PMID 34480604]; EGF [PMID 34480604]; FGF1 [PMID 34480604]; FGF2 [PMID 34480604]; FGF9 [PMID 34480604]; HGF [PMID 34480604]; IFNB1 [PMID 10771088]; INHBA [PMID 34480604]; MARVELD1 [PMID 31205918]; MT2A [PMID 16636651]; NFE2L2 [PMID 12506115, 17234762, 19710929, 20460467, 21402726, 22036727 and 4 more]; NOG [PMID 27188386]; NQO1 [PMID 17724089]; PPARA [PMID 12506115, 17234762, 19710929, 20460467, 32284348]; PTGFR [PMID 33486071]; TGFB1 [PMID 30165855]; WNT3A [PMID 34480604].
TXNRD1 has its state changed by ADIPOQ [PMID 19081562, 23665804, 29389661, 32088792]; AKR1C3 [PMID 19010312, 20036328, 23665804, 29389661, 32088792]; AQP7 [PMID 11972053, 32406909]; AQP9 [PMID 11972053, 19341753, 32406909]; AS3MT [PMID 28537708, 32406909]; BMP15 [PMID 22366471, 23665804, 29389661, 32088792]; BMP2 [PMID 23313114, 23665804, 29389661, 32088792]; CGA [PMID 19501113, 20378682, 22451503, 23665804, 29389661, 32088792]; CGB3 [PMID 8263139, 18191855, 19368227, 20130263, 22429990, 22461451 and 4 more]; CGB5 [PMID 8263139, 18191855, 19368227, 20130263, 22429990, 22461451 and 4 more]; CGB8 [PMID 8263139, 18191855, 19368227, 20130263, 22429990, 22461451 and 4 more]; COMT [PMID 15288375, 23665804, 29389661, 32088792]; CTSL [PMID 23968587, 32406909]; CYP19A1 [PMID 9435150, 16024248, 16030167, 16054388, 16569475, 21259292 and 6 more]; CYP1A1 [PMID 23665804, 29389661, 31374317, 32088792]; CYP2C19 [PMID 9714305, 23665804, 29389661, 32088792]; ESR1 [PMID 16061840, 23665804, 29389661, 32088792]; ESRRA [PMID 20351196, 23665804, 29389661, 32088792]; FGF8 [PMID 23665804, 29389661, 32088792]; FGF9 [PMID 22798350, 23665804, 29389661, 32088792]; FLOT1 [PMID 22669515, 25895662]; FLOT2 [PMID 22669515, 25895662]; FSHB [PMID 8263139, 17028438, 18535249, 19081562, 19501113, 22067323 and 14 more]; GCLC [PMID 15521073, 18556457]; GDF9 [PMID 22366471, 23665804, 29389661, 32088792].
TXNRD1 has its state changed by GSTO1 [PMID 16930657, 32406909]; HSD17B1 [PMID 16054388, 18855374, 23665804, 29389661, 32088792]; HSD17B12 [PMID 16166196, 17280614, 17641292, 23665804, 29389661, 32088792]; HSD17B2 [PMID 16054388, 23665804, 29389661, 32088792]; HSD17B4 [PMID 16054388, 23665804, 29389661, 32088792]; HSD17B7 [PMID 16054388, 23665804, 29389661, 32088792]; IGF1 [PMID 17656051, 19081562, 21239528, 21315524, 22798350, 23152920 and 4 more]; IGF2 [PMID 23665804, 24055520, 29389661, 32088792]; LHB [PMID 8263139, 19394185, 23433069, 23665804, 29389661, 32088792]; NAMPT [PMID 23315983, 23665804, 29389661, 32088792]; OGA; PNP [PMID 12928150, 19248796, 32406909]; PRL [PMID 2943108, 12650681, 23665804, 29389661, 32088792]; SLC31A1 [PMID 20851179, 25594011]; SLC39A8 [PMID 15521073, 18556457]; SLCO1B1 [PMID 16479312, 32406909]; SP1 [PMID 15521073, 18556457]; SULT1E1 [PMID 23665804, 29389661, 32088792]; TGFB1 [PMID 18635743, 23665804, 29389661, 32088792]; TNF [PMID 16030167, 23665804, 29389661, 32088792].
TXNRD1 is affected by (+)-catechin [PMID 35883890]; (+)-taxifolin [PMID 17541156]; (-)-quinic acid [PMID 21751221]; 1,3-benzothiazole-2-thiol [PMID 23445166, 24211530]; 1-chloro-2,4-dinitrobenzene [PMID 17374397, 20146380, 20566472]; 1-naphthyl isothiocyanate [PMID 27344345]; 17alpha-ethynylestradiol [PMID 27344345]; 17beta-estradiol [PMID 16514628, 23665804, 29389661, 30165855, 31614463, 32088792]; 17beta-hydroxy-17-methylestra-4,9,11-trien-3-one [PMID 17152098]; 2,3,7,8-tetrachlorodibenzodioxine [PMID 12377990, 15034205, 16054898, 16960034, 17942748, 18796159 and 8 more]; 2,3-dimethoxynaphthalene-1,4-dione [PMID 17547211]; 2,4,6-tribromophenol [PMID 31675489]; 2,4-dibromophenyl 2,4,6-tribromophenyl ether [PMID 31675489]; 2-hydroxyethyl methacrylate [PMID 30497689]; 2-methylcholine [PMID 21179406]; 2-palmitoylglycerol [PMID 37199045]; 2-tert-butylhydroquinone [PMID 12949356, 16014739, 30806763, 35724838]; 3H-1,2-dithiole-3-thione [PMID 25179160]; 4-(ethoxymethylene)-2-phenyloxazol-5-one [PMID 17374397]; 5-fluorouracil [PMID 19219653]; 7,8-diacetoxy-4-methylcoumarin [PMID 24103856]; 7beta-aminocephalosporanic acid [PMID 24211530]; Arsenic [PMID 25304211, 29247444, 32525701]; Arsenic Trioxide [PMID 17640917, 25873331, 30012499, 31205918]; Augmentin [PMID 34767876].
TXNRD1 is affected by Aurothioglucose [PMID 21172426]; Bandrowski's base [PMID 20566472]; Bardoxolone methyl [PMID 34480604, 35724838]; Bisphenol B [PMID 34186270]; CHIR 99021 [PMID 34480604]; Copper [PMID 19781568, 20875833, 25167922, 30911355]; Delta(9)-tetrahydrocannabinol [PMID 18454173]; Diallyl sulfide [PMID 17937621]; Diphenyl disulfide [PMID 28383113]; Erucin [PMID 15740016]; Galactose [PMID 23274001]; Glucose [PMID 32942007]; Gold [PMID 16510263, 20851179, 29705079]; L-ascorbic acid [PMID 34480604]; L-ascorbic acid 2-phosphate [PMID 34480604]; Lactic Acid [PMID 20566472]; Mercury [PMID 17547211]; N(6)-dimethylallyladenine [PMID 16129123]; N(alpha)-methyl-L-tryptophan [PMID 31054353]; N-acetyl-L-cysteine [PMID 15652504]; N-benzyloxycarbonyl-L-leucyl-L-leucyl-L-leucinal [PMID 18550526]; N-nitrosodimethylamine [PMID 17547211]; NADP [PMID 17937621, 24274902]; Nonidet P-40 [PMID 26552463]; Resveratrol [PMID 17261084, 23557933].
TXNRD1 is affected by S-(1,2-dichlorovinyl)-L-cysteine [PMID 33725128, 35811015, 36576512]; S-butyl-DL-homocysteine (S,R)-sulfoximine [PMID 12663510, 19010381]; Selenium [PMID 12949356, 15471857, 15740016, 17055214, 17150329, 19022953]; Silver [PMID 22036727, 22576574, 26014281, 27131904, 28959546]; Tungsten carbide [PMID 23052192]; XAV939 [PMID 34480604]; Zinc deficiency [PMID 16774913]; acetylsalicylic acid [PMID 11906190]; acrolein [PMID 15388247, 15652504, 19135121, 24211530, 32699268]; acrylamide [PMID 32763439]; actinomycin D [PMID 12663510, 15652504]; afimoxifene [PMID 16514628]; aflatoxin B1 [PMID 25378103, 27153756]; allyl isothiocyanate [PMID 17937621]; alpha-hexylcinnamaldehyde [PMID 20566472]; alpha-pinene [PMID 32699268]; ammonium hexachloroplatinate [PMID 24211530]; andrographolide [PMID 35724838]; antimonite [PMID 32076005]; antimony(0) [PMID 17547211]; antimycin A [PMID 33512557]; aristolochic acid A [PMID 33212167]; arotinoid acid [PMID 34480604]; arsenite(3-) [PMID 15894712, 18550526, 19429247, 32076005, 32406909]; auranofin [PMID 16510263, 18405881, 18789312, 19486940, 21172426].
TXNRD1 is affected by avobenzone [PMID 31016361]; azathioprine [PMID 22623647]; benzene-1,2,4-triol [PMID 17572062]; benzo[a]pyrene [PMID 15034205, 15894712, 19770486, 20106945, 21569818, 21632981 and 5 more]; benzo[a]pyrene diol epoxide I [PMID 19150397]; benzoic acid [PMID 20566472]; benzyl isothiocyanate [PMID 17937621]; beta-naphthoflavone [PMID 12949356, 19737606, 32858204]; bisphenol A [PMID 21786754, 25181051, 29275510, 30816183, 30903817, 31601247 and 2 more]; bisphenol F [PMID 34186270]; bosentan [PMID 29761207]; butan-1-ol [PMID 29432896]; cadmium atom [PMID 17547211, 21120746, 21172416, 23256528, 24284285, 29741670 and 2 more]; cadmium dichloride [PMID 15521073, 17547211, 19010381, 19031917, 22677785, 25596134 and 3 more]; cadmium sulfate [PMID 16221973, 21783983]; caffeine [PMID 18444173]; calcitriol [PMID 16002434]; cannabidiol [PMID 31052254, 31518892]; carbamazepine [PMID 24752500, 25979313]; celastrol [PMID 17010675]; cerium trichloride [PMID 28954213]; chelator [PMID 30911355]; chlorite [PMID 27478981]; chloroacetaldehyde [PMID 25596134]; chlorobenzene [PMID 19800902].
TXNRD1 is affected by chloropicrin [PMID 24211530, 26352163]; chlorpromazine [PMID 27344345]; cidofovir anhydrous [PMID 25596134]; cinnamaldehyde [PMID 18304597, 19000754, 24211530, 30806763]; cinnamyl alcohol [PMID 20566472, 23445166]; cisplatin [PMID 16085187, 20851179, 21172426, 22023808, 25450742, 25596134]; clavulanic acid [PMID 34767876]; clodronic acid [PMID 25596134]; cobalt atom [PMID 23052192]; cobalt dichloride [PMID 22941251, 24386269]; coniferyl aldehyde [PMID 26275128]; copper(II) chloride [PMID 17211630]; copper(II) sulfate [PMID 19549813]; cortisol [PMID 34480604]; crocidolite asbestos [PMID 18687144]; crotonaldehyde [PMID 20471460]; curcumin [PMID 17198877, 18299980, 26409325]; cycloheximide [PMID 12663510, 15652504]; cyclosporin A [PMID 19224547, 20106945, 25596134, 27344345]; cyfluthrin [PMID 31330490]; cylindrospermopsin [PMID 23726867]; deguelin [PMID 33512557]; dexamethasone [PMID 25047013]; diclofenac [PMID 24752500]; diethyl maleate [PMID 15521073, 33545341, 34480604].
TXNRD1 is affected by dimethylarsinic acid [PMID 23192986]; dioxygen [PMID 25596134, 35883890]; dipotassium bis[mu-tartrato(4-)]diantimonate(2-) trihydrate [PMID 17547211, 28713220]; diquat [PMID 20826540, 21172416, 36851058]; disodium selenite [PMID 12449240, 12663510, 12949356, 18215477, 18405881, 19486940 and 7 more]; disulfiram [PMID 20566472]; dorsomorphin [PMID 27188386]; ebselen [PMID 28383113]; elesclomol [PMID 18723479]; emodin [PMID 16045814]; enzyme inhibitor [PMID 23301498]; epichlorohydrin [PMID 24211530]; ethanol [PMID 29432896]; ethylenediaminetetraacetic acid [PMID 16774913]; eugenol [PMID 20566472, 23445166]; fenofibrate [PMID 25596134]; fenpyroximate [PMID 33512557]; flame retardant [PMID 19858236]; flucloxacillin [PMID 28444390]; fluprostenol [PMID 33486071]; formononetin [PMID 34077701]; fulvestrant [PMID 16514628]; gamma-linolenic acid [PMID 20664735]; gedunin [PMID 17010675]; genistein [PMID 18444173].
TXNRD1 is affected by hexamethylene diisocyanate [PMID 24211530]; hexane [PMID 20566472]; hydrogen peroxide [PMID 12414654, 15521073, 18951874, 21751221, 34077701, 35227738]; hydroquinone [PMID 15452088, 31256213]; hypochlorous acid [PMID 18156441, 19376150]; iberin [PMID 15740016]; ifosfamide [PMID 25596134]; iron(III) citrate [PMID 29959986]; isoeugenol [PMID 20566472, 23445166]; isoflavones [PMID 17374662]; isoniazide [PMID 28444390]; ivermectin [PMID 32959892]; lead diacetate [PMID 24345272, 27562236, 28213321]; lead(0) [PMID 37386098]; leflunomide [PMID 24136188, 28988120]; lipopolysaccharide [PMID 35811015]; mechlorethamine [PMID 24274902]; menadione [PMID 12414654]; mercury dibromide [PMID 26272509, 27188386]; mercury dichloride [PMID 16507785, 17959236, 18321861, 20810785, 24816296]; methotrexate [PMID 21678067]; methyl salicylate [PMID 20566472]; methylarsonic acid [PMID 23192986]; methylarsonous acid [PMID 19095002, 20886546, 23876855]; methylisothiazolinone [PMID 30806763].
TXNRD1 is affected by methylmercury chloride [PMID 20810785, 23179753, 24816296, 27188386, 27456245, 28001369 and 1 more]; methylmercury compound [PMID 18321861, 28383113]; mono(2-ethylhexyl) phthalate [PMID 23360888]; motexafin gadolinium [PMID 16357179]; naphthoquinone [PMID 23811387]; nickel dichloride [PMID 17547211]; nickel sulfate [PMID 17374397, 20566472]; nitrogen dioxide [PMID 27206323]; nitrososulfamethoxazole [PMID 28444390]; organogold compound [PMID 21172426]; organoselenium compound [PMID 25167922]; oxidopamine [PMID 33486071]; ozone [PMID 17095637, 27206323, 32699268]; p-chloromercuribenzoic acid [PMID 26272509, 27188386]; palladium [PMID 20851179]; paracetamol [PMID 17202758, 17202762, 21420995, 22230336, 32479839]; perfluorooctanoic acid [PMID 26879310]; phenanthridone [PMID 29416738]; phenethyl isothiocyanate [PMID 17616710, 17937621, 20442190]; phenol [PMID 17547211]; phenylmercury acetate [PMID 26272509, 27188386]; phorbol 13-acetate 12-myristate [PMID 12949356]; picoxystrobin [PMID 33512557]; pirinixic acid [PMID 19710929]; plumbagin [PMID 20028456].
TXNRD1 is affected by potassium tellurite [PMID 19486940]; procyanidin B1 [PMID 35883890]; propan-2-ol [PMID 20566472]; pyrimidifen [PMID 33512557]; quercetin [PMID 21632981]; raloxifene hydrochloride [PMID 16514628]; resorcinol [PMID 30806763]; ribonucleotide; rotenone [PMID 17657281, 23186747, 33512557]; ruxolitinib [PMID 30012499]; selenic acid [PMID 31585128]; selenocystine [PMID 22807314]; selenomethionine [PMID 22807314, 31585128]; silicon dioxide [PMID 22627296, 25351596, 25895662]; sodium arsenate [PMID 12727804, 16882884, 23922661]; sodium arsenite [PMID 12377979, 12679051, 12760830, 15521073, 16014739, 20886546 and 12 more]; sodium dodecyl sulfate [PMID 20566472]; sorafenib [PMID 26409325]; sulforaphane [PMID 12663510, 12949356, 15740016, 17150329, 17937621, 19303893 and 7 more]; sulfur dioxide [PMID 32248990]; sulindac sulfide [PMID 16184548]; tamoxifen [PMID 10771088, 23665804]; tert-butyl hydroperoxide [PMID 12414654, 16636651]; tetrathiomolybdate(2-) [PMID 19323979]; thifluzamide [PMID 33512557].
TXNRD1 is affected by thiram [PMID 23445166, 24211530]; valproic acid [PMID 17292431, 17381134, 23179753, 25064622, 25979313, 28001369 and 2 more]; volatile organic compound [PMID 32699268]; wortmannin [PMID 34077701]; zinc acetate [PMID 16357179]; zinc oxide [PMID 19755143].
TXNRD1 is in a complex with ESR1; G3BP1; NFE2L2; TXNDC17.